Reaction: L-homoserine (MNXM353) + NH4(+) (MNXM729302) = L-canaline (MNXM6307)
Not balanced or not checked.
Compounds:
- L-homoserine (MNXM353; chebi:57476), C4H9NO3, charge 0, SMILES [NH3+][C@@H](CCO)C(=O)[O-]
- NH4(+) (MNXM729302; chebi:28938), H4N, charge 1, SMILES [H][N+]([H])([H])[H]
- L-canaline (MNXM6307; chebi:145769), C4H10N2O3, charge 0, SMILES NOCC[C@H]([NH3+])C(=O)[O-]

The same reaction in each source database:
- ModelSEED: NH3 + L-Homoserine = 3 H+ + Canaline

Names: RXN-25.c

Source identifiers: ModelSEED rxn23792
MetaNetX MNXR176753
